MNXR180463: 3-Dehydroquinate Synthetae

Reaction: 2-Dehydro-2-deoxyphosphoheptanoate (MNXM479109) = 3-dehydroquinate (MNXM736874)
Not balanced or not checked.
Compounds:
- 2-Dehydro-2-deoxyphosphoheptanoate (MNXM479109; seedM:cpd29981)
- 3-dehydroquinate (MNXM736874; chebi:32364), C7H9O6, charge -1, SMILES O=C1C[C@@](O)(C(=O)[O-])C[C@@H](O)[C@@H]1O
EC numbers: 4.6.1.3 (Transferred entry: 4.2.3.4)

The same reaction in each source database:
- ModelSEED rxn33961 (3-Dehydroquinate Synthetae; JM_Cre_301): 2-Dehydro-2-deoxyphosphoheptanoate = 5-Dehydroquinate
